Text mining of the figure suggests these Homo sapiens genes: S1PR2, RHO, STAT3

Caption: Schematic representation of S1PR2 signaling pathway. S1RP2 couples to multiple G-proteins, including Gαi, Gα12/13, and Gαq, initiating diverse downstream signaling cascades. Abbreviations: S1PR2: Sphingosine-1-phosphate receptor 2; PLC: Phospholipase C; PKC: Protein Kinase C; MEK/ERK: Mitogen-activated protein kinase/Extracellular signal-regulated kinase; PI3K: Phosphoinositide 3-Kinase; AKT: Protein Kinase B; NFκB: Nuclear factor-kappa B; ROCK: Rho associated protein kinase; STAT3: Signal transducer and activator of transcription 3; YAP: Yes-associated protein
Paper: S1PR2 Signaling in the Lung: Understanding Its Role in Health and Disease. Alison W. Ha, et al. Cells. 2026 Jan;15(1). PMC12785035, F1
Pathway figure: S1PR2 signaling pathway
